One subsystem of OptFlux repository model iBif452, a genome-scale metabolic model of an organism that the file does not name: 2 reactions and 6 genes.

- H2O_H2O + Melibiose_C12H22O11 => D-Glucose_C6H12O6 + D-Galactose_C6H12O6 in the cytosol. a-galactosidase (melibiose) (EC 3.2.1.22), encoded by BIFADO_00185 and BIFADO_00800 and BIFADO_01436 and BIFADO_02437.
- Acetyl-CoA_C23H38N7O17P3S + D-Glucose_C6H12O6 <=> Coenzyme A_C21H36N7O16P3S + 6-Acetyl-D-glucose_C8H14O7 in the cytosol. D-glucose O-acetyltransferase (EC 2.3.1.79), encoded by BIFADO_00697 and BIFADO_02144.

Genes: BIFADO_00697, BIFADO_02144, BIFADO_00185, BIFADO_00800, BIFADO_01436, BIFADO_02437

Subsystem: Melibiose